# PDLIM3
Organism: Homo sapiens
Identifier: Q53GG5
Protein name: PDZ and LIM domain protein 3

Regulation collected from pathway and interaction resources:
1. AR (Androgen receptor) regulates transcription of PDLIM3 [HTRIdb; PMID 20610535]
2. Binding partners, no direction known: ACTN2 [HINT, InnateDB, IntAct; PMID 25910212, 25416956, 23414517, 31515488]

Intercellular roles and location: intracellular, ligand
NetPath pathways: Fibroblast growth factor-1 (FGF1)